FAH (Homo sapiens): relations recorded in Recon X
Pathway Commons derived these pairs by rule from the database's reactions. Any PMIDs belong to those reactions, and may not test the pair.

FAH catalyses a step that follows the step catalysed by GSTZ1 [PMID 1998338, 2195095, 5027618, 8364576, 9396740, 10373324 and 5 more].
FAH catalyses a step that precedes the step catalysed by AACS [PMID 1998338, 2195095, 5027618, 7061490, 8364576, 11127930 and 4 more]; ASL [PMID 3463959, 11747432, 12408190]; FASN [PMID 4424886, 4441366, 5099217, 8329439, 10585886, 14598172 and 2 more]; FH [PMID 409634, 1998338, 2195095]; SLC16A7 [PMID 7835905, 8476015, 9425115, 9508842, 9649795, 9786900 and 4 more]; SLC25A10 [PMID 3587497, 4441366, 14598172]; SLC7A6 [PMID 12739169]; SLC7A9 [PMID 12739169].
FAH controls consumption of 4-fumarylacetoacetate(2-) [PMID 1998338, 2195095, 5027618, 8364576, 11127930, 16602095].
FAH controls production of acetoacetate [PMID 1998338, 2195095, 5027618, 8364576, 11127930, 16602095]; fumarate(2-) [PMID 1998338, 2195095, 5027618, 8364576, 11127930, 16602095].